Withanolide D
KEGG compound C08842

Properties:
- Formula: C28H38O6
- Exact mass: 470.2668
- Mol weight: 470.60

Classification:
- Lipids > ST  Sterol lipids > ST01 Sterols > ST0116 Withanolides and derivatives
- Phytochemical compounds > Terpenoids > Steroids > Others

Cross-references:
- CAS: 30655-48-2
- PubChem: 11035
- LIPIDMAPS: LMST01160018 LMST01160020
- KNApSAcK: C00003677
- NIKKAJI: J19.203A
